Using Intermittent Fasting as a Non-pharmacological Strategy to Alleviate Obesity-Induced Hypothalamic Molecular Pathway Disruption
Using Intermittent Fasting as a Non-pharmacological Strategy to Alleviate Obesity-Induced Hypothalamic Molecular Pathway Disruption. Luciana da Costa Oliveira, et al. Front Nutr. 2022;9:858320. PMC9014844, F2

Schematic model of the autophagic pathway. The process starts with activation of the ULK1 complex, then activation of phosphatidylinositol 3-kinase (PI3K), which forms a complex with Beclin 1 after it dissociates from lymphoma B cell 2 (BCL-2). Thus, the complex formed activates several proteins of the autophagic family (ATGs), which participate in the elongation of the phagophore and activation of the LC3-I protein (light chain 3 of protein 1 associated with microtubules), forming LC3-II, responsible for closing the phagophore and interacting with the p62 protein, signaling the material to be degraded. The phagophore matures into the autophagosome, which fuses with the lysosome forming the autolysosome, in which lysosomal enzymes will then degrade the sequestered material.

Possible Homo sapiens genes, matched automatically to the figure's text: PIK3CA, PIK3CB, PIK3CD, PIK3CG, PIK3R3, PIK3R4, PIK3R5, PIK3R6, PIK3R1, PIK3R2, BECN1, BCL2, GTF2H1, SQSTM1, KHDRBS1, NUP62, DCTN4
